Regulog: PSPTO5027 - Pseudomonadaceae
Species: Pseudomonadaceae
Database: RegPrecise 3
Regulator family: GntR/Others
Regulator type: Transcription factor
Genomes: Pseudomonas fluorescens Pf-5 (1 genes); Pseudomonas syringae pv. tomato str. DC3000 (7 genes)
Most common sites: AATTGTTGAACAATC, TATTGTTGAACAATT, AATTGTTCAACAATA, GTTTGCTGAACAATC

Regulated gene orthologs, most conserved first:
- PSPTO5027 (Transcriptional regulator, GntR family): 2 of 2 genomes (PFL_4301, PSPTO5376)
- COG1914 (Mn2+ and Fe2+ transporters of the NRAMP family): 1 of 2 genomes (PSPTO5377)
- COG1540 (Uncharacterized proteins, homologs of lactam utilization protein B): 1 of 2 genomes (PSPTO5378)
- COG4336 (hypothetical protein possibly connected to lactam utilization and allophanate hydrolase): 1 of 2 genomes (PSPTO5379)
- alhAB (Putative allophanate hydrolase 2, subunits 1 and 2 fusion (EC 3.5.1.54)): 1 of 2 genomes (PSPTO5380)
- alhC (Urea carboxylase (EC 6.3.4.6)): 1 of 2 genomes (PSPTO5381)
- PSPTO5028 (hypothetical protein): 1 of 2 genomes (PSPTO5028)
